phosphate propanoyltransferase
EC 2.3.1.222
Class: Transferases > Acyltransferases > Transferring groups other than aminoacyl groups
Systematic name: propanoyl-CoA:phosphate propanoyltransferase
Also called: PduL

Reaction:
- propanoyl-CoA + phosphate = CoA + propanoyl phosphate

Reactions in KEGG:
- Propanoyl-CoA + Orthophosphate <=> Propanoyl phosphate + CoA (R00921)

Substrates:
- propanoyl-CoA; phosphate

Products:
- CoA; propanoyl phosphate

Pathways:
- Propanoate metabolism (map00640)
- Metabolic pathways (map01100)

Comment:
- Part of the degradation pathway for propane-1,2-diol .

Orthologs:
- phosphate propanoyltransferase (pduL, K13923)

History:
- EC 2.3.1.222 created 2013

References:
- Liu Y et al. PduL is an evolutionarily distinct phosphotransacylase involved in B12-dependent 1,2-propanediol degradation by Salmonella enterica serovar typhimurium LT2. J Bacteriol 189:1589-96 (2007) PMID:17158662
